# CTDSP2
Organism: Homo sapiens
Identifier: O14595
Protein name: Carboxy-terminal domain RNA polymerase II polypeptide A small phosphatase 2

Regulation collected from pathway and interaction resources:
1. AR (Androgen receptor) regulates transcription of CTDSP2 [HTRIdb; PMID 20610535]
2. hsa-miR-191 targets the mRNA of CTDSP2 [miRTarBase; PMID 23505378]
3. Binding partners, no direction known: AR [HPRD, Lit-BM-17, SPIKE; PMID 16724108]; CDCA3 [HINT, HuRI, IntAct; PMID 27880917, 33961781, 25416956, 32296183]

Intercellular roles and location: intracellular
SignaLink pathways: TGF